Candidate Homo sapiens genes, from OCR of the figure and alias matching: IRS1, DIAPH1, GSK3B

Caption: Depiction of endogenous and exogenous advanced glycation end product (AGE) sources and their relative contribution to the well-established signaling pathway activated by receptor for advanced glycation end products (RAGE)-ligand binding (left) along with a proposed link between AGE-RAGE and impaired insulin signaling (right).
Paper: Advanced Glycation End Products: Building on the Concept of the “Common Soil” in Metabolic Disease. Henry H Ruiz, et al. Endocrinology. 2020 Jan;161(1):bqz006. PMC7188081, F1
Pathway figure: Advanced Glycation End Products: Building on the Concept of the “Common Soil” in Metabolic Disease
